Pathway figure: Regulation of cytoplasmic mRNA decay
Paper: Regulation of cytoplasmic mRNA decay. Daniel R. Schoenberg, et al. Nat Rev Genet. ;13(4):246-259. PMC3351101, F2
Candidate Homo sapiens genes, from OCR of the figure and alias matching: EIF4B, PDCD4, CTIF, ELF3, MAGOH, ELF2, EIF4E, PABPC1, PABPN1

Caption: The pioneer-round of translation utilizes newly synthesized mRNA bound by the cap-binding protein heterodimer CBP80-CBP20 (CBC) and, provided the mRNA derived from splicing, at least one exon-junction complex (EJC, which consists of but is not limited to MAGOH, Y14, PYM and eIF4AIII) situated ~ 20–24-nucleotides upstream of such a junction. This round of translation (and, thus, NMD for those mRNAs that are NMD targets) is promoted upon activation of the mTORC signaling pathway, i.e, in the absence of stress and the presence of growth factors, by multiple pathways. mTOR-mediated translational activation is best understood for eIF4E-bound mRNAs. Translational activation, and thus the activation of any associated mRNA decay pathways, involves mTORC1 binding to eIF3, which results in the phosphorylation of the 4E-BP1 translational repressor and consequently the dissociation of inactivated 4E-BP1 from mRNA-bound eIF4E. eIF4G can then interact with and stabilize the binding of eIF4E, eIF4A and PABPC1 to mRNA to ensure efficient translation. mTORC1 binding to eIF3 also results in the phosphorylation of the S6 kinase 1 (S6K1) translational activator and consequently the dissociation of activated S6K1 from mRNA-bound eIF3. Dissociated S6K1 phosphorylates eIF4B and tumor suppressor programmed cell death 4 (PDCD4), which augment scanning of the 43S preinitiation complex to the translation initiation codon. Taking cues from how mTOR activates eIF4E-bound mRNA translation, the mTOR-mediated translational activation of CBC-bound mRNA, and thus the activation of NMD, may also involve mTORC1 binding to eIF3 and the dissociation of activated S6K1 from CBC-bound mRNA. Activated S6K1 is then recruited by the EJC constituent SKAR, which promotes the pioneer round of translation by enhancing the phosphorylation of SKAR and other downstream effectors that may include eIF4B and PDCD4, which associate with not only eIF4E-bound mRNA but also CBC-bound mRNA. Occurring in parallel, S6K1 phosphorylation by the Cdc42 kinase may augment binding of CBC to mRNA caps, the splicing factor SFRS1 may initiate S6K1 signaling via mTORC1, and the interaction of PYM with the EJC-core proteins Y14 and MAGOH and the 40S ribosomal subunit all appear to promote the pioneer round of translation and, when appropriate, NMD. (After Figure 2 in.)
